12-epi-Hapalindole U
KEGG compound C21839

## Reactions
- 3-Geranyl-3-[(Z)-2-isocyanoethenyl]-1H-indole <=> 12-epi-Hapalindole U (R12005, EC 5.5.1.32)
